MNXR205386: reaction in the MetaNetX namespace

Reaction: (S)-carnitine [side 1] + (2E)-hexadecenoylcarnitine [side 2] = (S)-carnitine [side 2] + (2E)-hexadecenoylcarnitine [side 1]
Mass and charge balanced. Transport between compartments.
Compounds:
- (S)-carnitine (MNXM1105736; chebi:11060), C7H15NO3, charge 0, SMILES C[N+](C)(C)C[C@@H](O)CC(=O)[O-]
- (2E)-hexadecenoylcarnitine (MNXM9167; chebi:86031), C23H43NO4, charge 0, SMILES CCCCCCCCCCCCC/C=C/C(=O)OC(CC(=O)[O-])C[N+](C)(C)C

The same reaction in each source database:
- VMH HMR_2634: L-Carnitine [cytosol] + trans-Hexadec-2-enoyl carnitine [mitochondrion] => L-Carnitine [mitochondrion] + trans-Hexadec-2-enoyl carnitine [cytosol]
- VMH HMR_2805: L-Carnitine [cytosol] + trans-Hexadec-2-enoyl carnitine [endoplasmic reticulum] => trans-Hexadec-2-enoyl carnitine [cytosol] + L-Carnitine [endoplasmic reticulum]
